MNXR175793: RXN-10657.c

Reaction: O-(S-7Z-tetradecenoylpantetheine-4'-phosphoryl)-L-serine residue + NADP(+) = Trans-D3-cis-D7-tetradecenoyl-ACPs + NADPH
Not balanced or not checked.
EC numbers: 1.3.1.10 (enoyl-[acyl-carrier-protein] reductase (NADPH, Si-specific))

The same reaction in each source database:
- ModelSEED rxn21011 (RXN-10657.c): NADPH + H+ + Trans-D3-cis-D7-tetradecenoyl-ACPs = NADP + Cis-Delta7-tetradecenoyl-ACPs
- ModelSEED rxn38293 (RXN-10657.d): NADPH + H+ + Trans-D3-cis-D7-tetradecenoyl-ACPs = NADP + Cis-Delta7-tetradecenoyl-ACPs
